Organism: Shouchella clausii (strain KSM-K16) (Alkalihalobacillus clausii)

Sub-pathway: S-adenosylmethioninamine from S-adenosyl-L-methionine
Step 1 of 1: S-adenosylmethionine decarboxylase proenzyme, gene speH (ABC2704), UniProt Q5WEH1, EC 4.1.1.50
  S-adenosyl-L-methionine + H(+) = S-adenosyl 3-(methylsulfanyl)propylamine + CO2 [RHEA:15981]
  Cofactors: pyruvate
  Function: Catalyzes the decarboxylation of S-adenosylmethionine to S-adenosylmethioninamine (dcAdoMet), the propylamine donor required for the synthesis of the polyamines spermine and spermidine from the diamine putrescine.
  Evidence for the pathway: by sequence model

Pathway: S-adenosylmethioninamine biosynthesis (amine and polyamine biosynthesis) in Shouchella clausii (strain KSM-K16) (Alkalihalobacillus clausii).
